Relations of Homo sapiens PAMR1 in Comparative Toxicogenomics Database, through Pathway Commons
Gene-to-gene relations here were derived automatically, often by joining two papers through a shared chemical. They need not mean that one gene acts on the other.

PAMR1 has its expression controlled by INS [PMID 28628672]; NOG [PMID 27188386].
PAMR1 has its state changed by CXCL8 [PMID 25435355, 28238931]; HSPA1A [PMID 25435355, 31730894].
PAMR1 is affected by 3-isobutyl-1-methyl-7H-xanthine [PMID 28628672]; 5-aza-2'-deoxycytidine [PMID 23300844]; Arsenic [PMID 32525701]; N(alpha)-methyl-L-tryptophan [PMID 31054353]; Resveratrol [PMID 23557933]; all-trans-retinoic acid [PMID 21934132]; benzo[a]pyrene [PMID 25435355, 27901495]; bisphenol A [PMID 29097150, 29275510, 30245210, 30951980]; bisphenol F [PMID 28628672]; calcitriol [PMID 26485663]; cisplatin [PMID 23300844]; cytarabine [PMID 21198554]; dexamethasone [PMID 25047013, 28628672]; dorsomorphin [PMID 27188386]; doxorubicin [PMID 29803840]; entinostat [PMID 26272509, 27188386]; formaldehyde [PMID 28937961]; fulvestrant [PMID 31601247]; glycidyl methacrylate [PMID 36641056]; indometacin [PMID 28628672]; mercury dibromide [PMID 26272509, 27188386]; methylmercury chloride [PMID 23103053, 28001369]; nickel atom [PMID 24768652, 25583101]; nickel sulfate [PMID 22714537]; panobinostat [PMID 26272509, 27188386].
PAMR1 is affected by paracetamol [PMID 29067470]; phenylmercury acetate [PMID 26272509, 27188386]; silicon dioxide [PMID 25351596]; sodium arsenite [PMID 22714537, 29301061, 29361514, 36209798, 37682722]; temozolomide [PMID 31758290]; trichostatin A [PMID 24935251, 26272509, 27188386]; triclosan [PMID 30510588]; valproic acid [PMID 23179753, 24383497, 25979313, 26272509, 27188386, 28001369 and 1 more].